2-Pyrone-4,6-dicarboxylate (cpd02304) in ModelSEED biochemistry

formula C7H2O6, charge -2, mass 182.0; SMILES O=C([O-])c1cc(C(=O)[O-])oc(=O)c1; InChIKey VRMXCPVFSJVVCA-UHFFFAOYSA-L

Synonyms: 2-oxo-2H-pyran-4,6-dicarboxylate; 2-oxo-2H-pyran-4,6-dicarboxylate dianion; 2-pyrone-4,6-dicarboxylic acid; alpha-pyrone-4,6-dicarboxylate; alpha-pyrone-4,6-dicarboxylic acid

KEGG C03671; MetaCyc CPD-184; ChEBI 58304

Formed in:
- O2 + Gallate => H2O + H+ + 2-Pyrone-4,6-dicarboxylate (rxn02532, EC 1.13.11.3)
- NAD + 2-Hydroxy-2-hydropyrone-4,6-dicarboxylate <=> NADH + H+ + 2-Pyrone-4,6-dicarboxylate (rxn02981, EC 1.1.1.312, 1.2.1.45)
- NADP + 2-Hydroxy-2-hydropyrone-4,6-dicarboxylate <=> NADPH + H+ + 2-Pyrone-4,6-dicarboxylate (rxn02982, EC 1.1.1.312, 1.2.1.45)
- O2 + 3-O-Methylgallate => H+ + Methanol + 2-Pyrone-4,6-dicarboxylate (rxn02983, EC 1.13.11.8)
- 6-chloro-2-hydroxy-4-carboxymuconate-6-semialdehyde <=> H+ + Cl- + 2-Pyrone-4,6-dicarboxylate (rxn20900)
Consumed in:
- H2O + 2-Pyrone-4,6-dicarboxylate => H+ + 4-Carboxy-2-hydroxyhexa-2,4-dienedioate (rxn02980, EC 3.1.1.57)
- Methanol + 2-Pyrone-4,6-dicarboxylate => 4-Carboxy-2-hydroxy-6-methoxy-6-oxohexa-2,4-dienoate (rxn16134)
- H2O + 2-Pyrone-4,6-dicarboxylate => H+ + 4-Oxalomesaconate (rxn23791, EC 3.1.1.57)
- H2O + 2-Pyrone-4,6-dicarboxylate => H+ + 4-Carboxy-2-hydroxy-cis,cis-muconate (rxn48635)